Predicted human protein complexes, hu.MAP 2.0, confidence level 2 of 5 (1 is the highest)

Complex 00872: FAM136A, NKX3-1
Complex 00879: PRELID3B, PRELID1, TRIAP1
Complex 00884: PRTFDC1, HPRT1
Complex 00886: EFCAB2, IQCN
Complex 00889: SCAMP2, REEP6, REEP5
Complex 00891: CD79A, TMED7
Complex 00895: AHCYL1, AHCYL2
Complex 00897: ZKSCAN5, ZSCAN21, ZNF232, SCAND3
Complex 00898: ATP6V1G1, ATP6V1E1, ATP6V1B1, ATP6V1G2, ATP6V1C2, ATP6V1F
Complex 00905: MMRN1, F5
Complex 00912: COMMD10, DENND10, VPS26C, CCDC22, COMMD4, COMMD6, VPS35L, COMMD5, COMMD9, COMMD2, COMMD7, COMMD3
Complex 00926: RGPD5;RGPD6, RANGAP1, RANBP2, UBE2I, RCC1
Complex 00938: PARP9, DTX3L
Complex 00939: DOLPP1, GPR183, SDC2
Complex 00945: RPL35, RPS17
Complex 00947: HDLBP, UPF1
Complex 00949: GLB1, CTSA
Complex 00951: CCDC102B, XBP1
Complex 00956: AOC2, AOC3
Complex 00958: SYNJ1, SNX9
Complex 00961: RGPD5;RGPD6, RANBP1, RGPD3, SUMO1, RGPD8, RCC1
Complex 00962: CLTCL1, STAMBP
Complex 00963: JADE1, KAT7
Complex 00968: BACH1, MAFK, MAFB, HMMR, MAFG
Complex 00977: DHX9, SND1
Complex 00979: KLHL20, FCGR3B
Complex 00983: JADE2, ING5, ING4
Complex 00992: FUCA1, MARK2
Complex 01001: ASB9, CKB
Complex 01005: NECAP2, AP2M1, AP2A2, AAK1
Complex 01008: GSTT2, THEM4
Complex 01009: UBA52, KLK3
Complex 01010: CKS1B, CCNB2, CCNB1, CDK1, CKS2
Complex 01016: CARD19, TRAK1, TRAK2
Complex 01021: NUDT21, CPSF6, CPSF7
Complex 01022: TEX28;TEX28P1;TEX28P2, TMCC2, TMCC1, TMCC3
Complex 01023: NXF2;NXF2B, NXF2
Complex 01026: C1QTNF2, UBE2Q1, EGLN2
Complex 01028: LRRC49, CSTPP1, TPGS1
Complex 01041: MAGEA10, FAM216A, NCOA2, KAT2A, FOXJ2